Reaction: beta-Hydroxy-L-tyrosyl-[pcp] <=> 3-Dimethylallyl-beta-hydroxy-L-tyrosyl-[pcp]
KEGG reaction R06760

## Equation
beta-Hydroxy-L-tyrosyl-[pcp] <=> 3-Dimethylallyl-beta-hydroxy-L-tyrosyl-[pcp]

## Compounds
* 3-Dimethylallyl-beta-hydroxy-L-tyrosyl-[pcp] (C12460, C14H18NO3SR)
* beta-Hydroxy-L-tyrosyl-[pcp] (C12462, C9H10NO3SR)

## Substrate-product pairs
* 3-Dimethylallyl-beta-hydroxy-L-tyrosyl-[pcp] / beta-Hydroxy-L-tyrosyl-[pcp] (RC00209)

## Pathways
* Novobiocin biosynthesis (map00401)
* Biosynthesis of secondary metabolites (map01110)

## Comment
* prenylation
